Pathway figure: KEGG pathway for TNFA (bta04668) with the annotated DEGs in our results between Besnoitia besnoiti-infected BAEC cells at 32 hpi vs
Paper: RNA-Seq Analyses Reveal That Endothelial Activation and Fibrosis Are Induced Early and Progressively by Besnoitia besnoiti Host Cell Invasion and Proliferation. Alejandro Jiménez-Meléndez, et al. Front Cell Infect Microbiol. 2020;10:218. PMC7242738, F3
Automatic matches of the figure's words to Homo sapiens gene names (unchecked): TNF, CS, FADD, FOS, EDN1, MLKL, TRAF2, JUN

Caption: KEGG pathway for TNFα (bta04668) with the annotated DEGs in our results between Besnoitia besnoiti-infected BAEC cells at 32 hpi vs. Besnoitia besnoiti-infected BAEC cells at 12 hpi (Kanehisa, ). Red stars represent DEGs genes in the pathway. Leukocyte recruitment: CCL2, CXCL1, CXCL2, CXCL3; Inflammatory cytokines: IL-6; Intracellular signaling (negative): NFKBIA; IκBa; Remodeling of extracellular matrix: MMP14; Cell adhesion: ICAM1, VCAM1, SELE.
